D-glucuronate = aldehydo-D-glucuronate
Rhea reaction RHEA:58672

Participants:
- D-glucuronate [D-glucopyranuronate]: CHEBI:58720; formula C6H9O7, charge -1; SMILES O=C([O-])[C@H]1OC(O)[C@H](O)[C@@H](O)[C@@H]1O
- aldehydo-D-glucuronate: CHEBI:142686; formula C6H9O7, charge -1; SMILES O=C[C@H](O)[C@@H](O)[C@H](O)[C@H](O)C(=O)[O-]
Reaction SMILES (left to right): O=C([O-])[C@H]1OC(O)[C@H](O)[C@@H](O)[C@@H]1O>>[H]C(=O)[C@H](O)[C@@H](O)[C@H](O)[C@H](O)C(=O)[O-]
Status: approved, chemically balanced.
Cross-references: EcoCyc RXN-14693; MetaCyc RXN-14693
Comment: This reaction can occur spontaneously.
